Organism: Archaeoglobus fulgidus (strain ATCC 49558 / DSM 4304 / JCM 9628 / NBRC 100126 / VC-16)

Member: Dolichyl-phosphooligosaccharide-protein glycotransferase 1, gene aglB1 (AF_0329), UniProt O29918, EC 2.4.99.21
  an archaeal dolichyl phosphooligosaccharide + [protein]-L-asparagine = an archaeal dolichyl phosphate + a glycoprotein with the oligosaccharide chain attached by N-beta-D-glycosyl linkage to a protein L-asparagine. PMID:22559858
  Cofactors: Mn(2+), Mg(2+), Zn(2+)
  Location: Cell membrane; Multi-pass membrane protein
  Evidence for the pathway: curator inference (PMID:27015803)
Member: Dolichyl-phosphooligosaccharide-protein glycotransferase 2, gene aglB2 (AF_0040), UniProt O30195, EC 2.4.99.21
  an archaeal dolichyl phosphooligosaccharide + [protein]-L-asparagine = an archaeal dolichyl phosphate + a glycoprotein with the oligosaccharide chain attached by N-beta-D-glycosyl linkage to a protein L-asparagine.
  Cofactors: Mn(2+), Mg(2+), Zn(2+)
  Location: Cell membrane; Multi-pass membrane protein
  Function: Oligosaccharyl transferase (OST) that catalyzes the initial transfer of a defined glycan (a GalNAc-linked heptasaccharide composed of 4 Hex, 3 dHex and a sulfate for A.fulgidus AglB-S) from the lipid carrier dolichol-monophosphate to an asparagine residue within an Asn-Xaa-Ser/Thr consensus motif in nascent polypeptide chains, the first step in protein N-glycosylation.
  Evidence for the pathway: curator inference (PMID:27015803)
Member: Dolichyl-phosphooligosaccharide-protein glycotransferase 3, gene aglB3 (AF_0380), UniProt O29867, EC 2.4.99.21
  an archaeal dolichyl phosphooligosaccharide + [protein]-L-asparagine = an archaeal dolichyl phosphate + a glycoprotein with the oligosaccharide chain attached by N-beta-D-glycosyl linkage to a protein L-asparagine. PMID:24127570, PMID:27997792
  Cofactors: Mg(2+), Mn(2+), Zn(2+)
  Location: Cell membrane; Multi-pass membrane protein
  Evidence for the pathway: curator inference (PMID:24127570)

Pathway: protein glycosylation (protein modification) in Archaeoglobus fulgidus (strain ATCC 49558 / DSM 4304 / JCM 9628 / NBRC 100126 / VC-16).
